Dimethylallyl diphosphate biosynthesis in Rattus norvegicus (Rat)

Class: Isoprenoid biosynthesis

Sub-pathway: dimethylallyl diphosphate from isopentenyl diphosphate
Step 1 of 1: Isopentenyl-diphosphate Delta-isomerase 1, gene Idi1, UniProt O35760, EC 5.3.3.2
  isopentenyl diphosphate = dimethylallyl diphosphate [RHEA:23284]
  Cofactors: Mg(2+)
  Location: Peroxisome
  Function: Catalyzes the 1,3-allylic rearrangement of the homoallylic substrate isopentenyl (IPP) to its highly electrophilic allylic isomer, dimethylallyl diphosphate (DMAPP).
  Evidence for the pathway: by similarity
